TTNPB
Type: synthetic organic

Targets:
Retinoic acid receptor-α [RARA] (agonist, selective; pIC50 7.4; human; PMID 8264595, 10964567, 7791761, 10637371)
Retinoic acid receptor-β [RARB] (agonist; pIC50 8.0; human; PMID 8264595, 10964567, 7791761, 10637371)
Retinoic acid receptor-γ [RARG] (agonist; pIC50 7.8; human; PMID 8264595, 10964567)